Reaction: NADH + hemeO + O2 = hemeA + NAD(+) + H2O
Not balanced or not checked.
Compounds:
- NADH (MNXM10; chebi:57945), C21H27N7O14P2, charge -2, SMILES NC(=O)C1=CN([C@@H]2O[C@H](COP(=O)([O-])OP(=O)([O-])OC[C@H]3O[C@@H](N4C=NC5=C4N=CN=C5N)[C@H](O)[C@@H]3O)[C@@H](O)[C@H]2O)C=CC1
- hemeO (MNXM727785; seedM:cpd11313), C49H56FeN4O5, charge -2, SMILES C=CC1=C(C)C2=N/C1=C\C1=C(C)C(CCC(=O)[O-])=C3/C=C4\N=C(/C=C5/C(C)=C(C(O)CC/C=C(\C)CC/C=C(\C)CCC=C(C)C)/C(=C/2)N5[Fe]N13)C(C)=C4CCC(=O)[O-]
- O2 (MNXM735438; chebi:15379), O2, charge 0, SMILES O=O
- hemeA (MNXM737853; seedM:cpd11312), C49H54FeN4O6, charge -2, SMILES C=CC1=C(C)C2=N/C1=C\C1=C(C)C(CCC(=O)[O-])=C3/C=C4\N=C(/C=C5/C(C)=C(C(O)CC/C=C(\C)CC/C=C(\C)CCC=C(C)C)/C(=C/2)N5[Fe]N13)C(C=O)=C4CCC(=O)[O-]
- NAD(+) (MNXM8; chebi:57540), C21H26N7O14P2, charge -1, SMILES NC(=O)C1=CC=C[N+]([C@@H]2O[C@H](COP(=O)([O-])OP(=O)([O-])OC[C@H]3O[C@@H](N4C=NC5=C4N=CN=C5N)[C@H](O)[C@@H]3O)[C@@H](O)[C@H]2O)=C1
- H2O (WATER; mnx:WATER), H2O, charge 0, SMILES [H]O[H]

The same reaction in each source database:
- ModelSEED: NADH + O2 + hemeO = H2O + NAD + H+ + hemeA

Names: Heme O monooxygenase, mitochondrial; HEMEOMOm; Heme O monooxygenase

Source identifiers: ModelSEED rxn13311
MetaNetX MNXR145189
